Reaction: H(+) (MNXM1) + 2-methylpropanal (MNXM5189) + NADPH (MNXM738702) = isobutanol (MNXM5188) + NADP(+) (MNXM5)
Mass and charge balanced.
Compounds:
- H(+) (MNXM1; mnx:PROTON), H, charge 1, SMILES [H+]
- 2-methylpropanal (MNXM5189; chebi:48943), C4H8O, charge 0, SMILES CC(C)C=O
- NADPH (MNXM738702; chebi:57783), C21H26N7O17P3, charge -4, SMILES NC(=O)C1=CN([C@@H]2O[C@H](COP(=O)([O-])OP(=O)([O-])OC[C@H]3O[C@@H](N4C=NC5=C4N=CN=C5N)[C@H](OP(=O)([O-])[O-])[C@@H]3O)[C@@H](O)[C@H]2O)C=CC1
- isobutanol (MNXM5188; chebi:46645), C4H10O, charge 0, SMILES CC(C)CO
- NADP(+) (MNXM5; chebi:58349), C21H25N7O17P3, charge -3, SMILES NC(=O)C1=CC=C[N+]([C@@H]2O[C@H](COP(=O)([O-])OP(=O)([O-])OC[C@H]3O[C@@H](N4C=NC5=C4N=CN=C5N)[C@H](OP(=O)([O-])[O-])[C@@H]3O)[C@@H](O)[C@H]2O)=C1

The same reaction in each source database:
- BiGG: Nicotinamide adenine dinucleotide phosphate + Isobutyl alcohol C4H10O = H+ + Nicotinamide adenine dinucleotide phosphate - reduced + 2 methylpropanal C4H8O
- MetaCyc: isobutanol + NADP+ <= isobutanal + NADPH + H+
- SABIO-RK: H+ + NADPH + 2-Methylpropanal = NADP+ + Isobutanol
- ModelSEED: NADPH + H+ + 2-methylpropanal = NADP + Isobutyl alcohol
- ModelSEED: NADP + Isobutyl alcohol = NADPH + H+ + isobutanal

Names: Aldehyde dehydrogenase isobutyl alcohol NADP; aldehyde dehydrogenase (isobutyl alcohol, NADP); ALCD23yi; alcohol dehydrogenase; aldose reductase
EC numbers: 1.1.1; 1.1.1.1 (alcohol dehydrogenase); 1.1.1.21 (aldose reductase)
Source identifiers: BiGG ALCD23yi, MetaCyc RXN0-7119, SABIO-RK 10797, ModelSEED rxn13225, ModelSEED rxn44188
MetaNetX MNXR95719
